7-cyano-7-deazaguanine biosynthesis in Shigella boydii serotype 4 (strain Sb227)

Class: Purine metabolism

Member: 7-cyano-7-deazaguanine synthase, gene queC (SBO_0338), UniProt Q325F7, EC 6.3.4.20
  7-carboxy-7-carbaguanine + NH4(+) + 2 ATP => 7-cyano-7-carbaguanine + 2 AMP + 2 diphosphate + 2 H(+) [RHEA:27982]
  7-carboxy-7-carbaguanine + ATP + H(+) => 7-carboxyadenylyl-7-carbaguanine + diphosphate [RHEA:85175]
  7-carboxyadenylyl-7-carbaguanine + NH4(+) => 7-amido-7-carbaguanine + AMP + 2 H(+) [RHEA:85179]
  7-amido-7-carbaguanine + ATP => 7-iminomethyladenylyl-7-carbaguanine + diphosphate [RHEA:85183]
  7-iminomethyladenylyl-7-carbaguanine => 7-cyano-7-carbaguanine + AMP + H(+) [RHEA:85187]
  Cofactors: Zn(2+)
  Function: Catalyzes the ATP-dependent conversion of 7-carboxy-7-deazaguanine (CDG) to 7-cyano-7-deazaguanine (preQ(0)).
  Evidence for the pathway: by sequence model
